Pathway figure: Beta-glucan protects against necrotizing enterocolitis in mice by inhibiting intestinal inflammation, improving the gut barrier, and modulating gut microbiota
Paper: β-glucan protects against necrotizing enterocolitis in mice by inhibiting intestinal inflammation, improving the gut barrier, and modulating gut microbiota. Xingdao Zhang, et al. J Transl Med. 2023;21:14. PMC9830848, F9

Caption: Summary scheme of the mechanisms underlying the preventive effect of β-glucan on necrotizing enterocolitis. Necrotizing enterocolitis is characterized by disturbed gut microbiota, destroyed gut barrier, activated TLR4, and excessive inflammatory cytokine levels. -glucan suppressed the TLR4-NF-B signaling pathway, and thus decreased inflammatory cytokine levels induced by necrotizing enterocolitis. β-glucan protected intestinal epithelial barrier disruption induced by necrotizing enterocolitis, via up-regulating the tight junction protein expressions, including ZO-1, Occludin, and Claudin-1
